Pathway figure: Synthesis of Pentyl Leaf Volatiles and Their Role in Resistance to Anthracnose Leaf Blight
Paper: The Synthesis of Pentyl Leaf Volatiles and Their Role in Resistance to Anthracnose Leaf Blight. Zachary Gorman, et al. Front Plant Sci. 2021;12:719587. PMC8427672, F6

Caption: Working model of the PLV pathway in maize (green gene names) and Arabidopsis (black gene names). The graph shows both C18:3-derived (A) and C18:2-derived (B) PLV synthesis. Dashed arrows indicate hypothetical reactions. Alcohol dehydrogenase (ADH), acetyl transferase (AT), reductase (RED), non-enzymatic (NE), isomerase (ISO). The names of biologically relevant PLVs are blue, the names of trace PLVs are black, and the names of 13-carbon compounds () are orange. Adapted from .
